Organism: Homo sapiens

Complexes listed under this subunit:
APBB1IP, [this subunit] [PDB; PDB:2mwn]

Subunit: TLN1